SynGO synapse annotation of Agrn
Organism: Mus musculus
Type: Gene Ontology causal activity model
Rationale: Supplemental table S1 contains 698 synaptic proteins identified in three different experimental approaches: isolated PSD preparation, MAGUK-associated signalling complexes (MASC) and AMPA receptor complexes (ARCs). AGRIN_MOUSE was found in the isolated PSD fraction. Note: For proteins coming from datasets derived from PSD (detergent-resistant synaptic junctions) preparations without defined selection / enrichment of the pre- or postsynaptic compartment we cannot assign these proteins to excitatory and/or inhibitory nor to the presynapse or / and postsynapse without further information. Furthermore such preparations contain also ECM components as well as components of tightly associated astrocytic endfeet.. Experimental description: Here we present a large-scale proteomic analysis of the postsynaptic proteome (PSP) of mouse brain. p.17
Gene products: Agrn

Annotated activities:
1. activity of Agrn [cell fractionation, mass spectrometry: PMID 16635246]
   occurs in: synapse (part of brain) [PMID 16635246]